Reaction catalysed:
- Endonucleolytic cleavage of poly(U) or poly(C) to fragments terminated by 3'-hydroxy and 5'-phosphate groups

This is EC 3.1.26.10, ribonuclease IX.
Class: Hydrolases (EC 3.-.-.-) > Acting on ester bonds (EC 3.1.-.-) > Endoribonucleases producing 5'-phosphomonoesters (EC 3.1.26.-)
Comments:
- Acts on poly(U) and poly(C), with a higher affinity for poly(C), but does not act on poly(A) or poly(G).
